Organism: Alkaliphilus metalliredigens (strain QYMF)

Sub-pathway: riboflavin from 2-hydroxy-3-oxobutyl phosphate and 5-amino-6-(D-ribitylamino)uracil
Step 1 of 2: 6,7-dimethyl-8-ribityllumazine synthase, gene ribH (Amet_1021), UniProt A6TM20, EC 2.5.1.78
  (2S)-2-hydroxy-3-oxobutyl phosphate + 5-amino-6-(D-ribitylamino)uracil = 6,7-dimethyl-8-(1-D-ribityl)lumazine + phosphate + 2 H2O + H(+) [RHEA:26152]
  Evidence for the pathway: by sequence model

Pathway: riboflavin biosynthesis (cofactor biosynthesis) in Alkaliphilus metalliredigens (strain QYMF).
